Kinsenoside Protects Against Radiation-Induced Liver Fibrosis via Downregulating Connective Tissue Growth Factor Through TGFB1 Signaling
Kinsenoside Protects Against Radiation-Induced Liver Fibrosis via Downregulating Connective Tissue Growth Factor Through TGF-β1 Signaling. Xiaoqi Nie, et al. Front Pharmacol. 2022;13:808576. PMC8814438, F7

The schematic diagram. KD ameliorated the RILF through the regulation of the key molecule CTGF and TGF-β1/Smad/CTGF pathway in the HSCs.

Candidate Homo sapiens genes, from OCR of the figure and alias matching: SMAD2, SMAD3, TGFB1
